Cyclohexylsulfamate degradation pathway (EAWAG Biocatalysis/Biodegradation Database)

Cyclohexylsulfamate Pathway Map
Sodium cyclohexylsulfamate (CHS-Na), also known as sodium cyclamate, was a widely used sweetening agent. It was banned for general use in 1969 because of the suspicion of carcinogenicity and metabolic conversion to cyclohexylamine (CHA), a toxic substance. A Pseudomonas species can desulfate CHS-Na to CHA using the enzyme cyclamate sulfamatase (Nimura et al., 1974). Also, this bacterium can deamine cyclohexylamine (CHA) to cyclohexanone (CHnone) using the enzyme cyclohexylamine oxidase (CHA-oxidase) (Tokieda et al., 1977).

Reactions in order from the starting compound:
1. Cyclohexylsulfamate ([O-]S(=O)(=O)NC1CCCCC1) + H2O => Cyclohexylamine (NC1CCCCC1) + SO42- + H+; catalysed by cyclamate sulfamatase (EC 3.10.1.2); rule bt0144: Sulfamate to Amine; reference: Nimura T, Tokieda T, Yamaha T. J Biochem (1974) 75(2): 407-17.
2. Cyclohexylamine (NC1CCCCC1) + O2 + H2O => Cyclohexanone (O=C1CCCCC1) + NH3 + H2O2; catalysed by cyclohexylamine oxidase (EC 1.4.3.12); rule bt0063: primary Amine to Aldehyde or Ketone; reference: Tokieda T, Niimura T, Takamura F, Yamaha T. J Biochem (1977) 81(4): 851-8.

Text map:
            Cyclohexylsulfamate
              Pseudomonas sp.
                     |
                     |
                     | cyclamate
                     | sulfamatase
                     |
                     v             from the
              Cyclohexylamine <--- N-Cyclohexylisocyanide
                     |             Pathway
                     |
                     | cyclohexylamine
                     | oxidase
                     |
                     v
	       Cyclohexanone
                     |
                     |
                     |
                     V
                   to the
                Cyclohexane
                  Pathway